IGSF1 (immunoglobulin superfamily, member 1)
Signalling relations curated in SPIKE. Organism: Homo sapiens.

Interacts with: HECTD1 (Y2H) [PMID 12421765, 17145710]; RANBP10 (Y2H) [PMID 12421765, 17145710]